Proposed signaling pathways of H2S during angiogenesis
Role of Cystathionine γ-Lyase/Hydrogen Sulfide Pathway in Cardiovascular Disease: A Novel Therapeutic Strategy?. Li Long Pan, et al. Antioxid Redox Signal. 2012 Jul 1;17(1):106-118. PMC3342562, F4

Proposed signaling pathways of H2S during angiogenesis. H2S activates Akt signaling pathways and simultaneously enhances vascular endothelial growth factor (VEGF) production and VEGFR2 phosphorylation, leading to downstream Akt activation. H2S also exerts angiogenic effects through activation of ATP-sensitive potassium channels (KATP channels), which in turn facilitate activation of MAPK (ERK1/2 and p38) pathways, leading to new blood vessel formation. VEGF may activate CSE activity and H2S release that contributes to VEGF-stimulated angiogenesis-related properties of endothelial cells. H2S promotes VEGF synthesis and angiogenesis by inducing matrix metalloproteinase (MMP)-2, while it suppresses MMP-9 and tissue inhibitor of metalloproteinase (TIMP)-3 levels, thus inhibiting anti-angiogenic factors. (To see this illustration in color the reader is referred to the web version of this article at www.liebertonline.com/ars).

Automatic matches of the figure's words to Homo sapiens gene names (unchecked): MAPK3, AKT2, AKT1, SLC2A1, VEGFB, KDR, VEGFC, MAPK12, VEGFA, PGF, MAPK14, MAPK13, AKT3, VEGFD, MAPK11, TIMP3, MAPK1, MMP9
